A drug

## Properties
  Formula: C16H25NO4. HCl
  Exact mass: 331.1550
  Mol weight: 331.83

## Efficacy
  Antiarrhythmic, beta1-Adrenergic receptor antagonist

## Diseases
  Hypertension

## Targets
  ADRB1

## Pathways of the targets
  Neuroactive ligand-receptor interaction (hsa04080)
  Adrenergic signaling in cardiomyocytes (hsa04261)

## Class
  Cardiovascular agent
  DG01466  Adrenergic receptor antagonist
  DG01464  beta-Adrenergic receptor antagonist (Beta blocker)
  DG01461  beta1-Adrenergic receptor antagonist
  DG01653  Antiarrhythmics
  DG01806  Class II antiarrhythmic agent

This drug is Esmolol hydrochloride (JAN/USP).
KEGG drug D00644
Also called: Brevibloc (TN)

## Products
  ESMOLOL HYDROCHLORIDE (Amneal Pharmaceuticals LLC), ESMOLOL HYDROCHLORIDE (Eugia US LLC), ESMOLOL HYDROCHLORIDE (Fresenius Kabi USA), ESMOLOL HYDROCHLORIDE (Gland Pharma Limited), ESMOLOL HYDROCHLORIDE (HF Acquisition Co LLC), ESMOLOL HYDROCHLORIDE (HF Acquisition Co LLC), ESMOLOL HYDROCHLORIDE (HF Acquisition Co LLC), ESMOLOL HYDROCHLORIDE (Henry Schein), ESMOLOL HYDROCHLORIDE (Henry Schein), ESMOLOL HYDROCHLORIDE (Medical Purchasing Solutions), ESMOLOL HYDROCHLORIDE (Mylan Institutional LLC), ESMOLOL HYDROCHLORIDE (ProPharma Distribution), ESMOLOL HYDROCHLORIDE (REMEDYREPACK), ESMOLOL HYDROCHLORIDE (Sagent Pharmaceuticals), ESMOLOL HYDROCHLORIDE (WG Critical Care), ESMOLOL HYDROCHLORIDE IN SODIUM CHLORIDE (Mylan Institutional LLC)

## Classification
  Anatomical Therapeutic Chemical (ATC) classification > C CARDIOVASCULAR SYSTEM > C07 BETA BLOCKING AGENTS > C07A BETA BLOCKING AGENTS > C07AB Beta blocking agents, selective > C07AB09 Esmolol
  Therapeutic category of drugs in Japan > 2  Agents affecting individual organs > 21  Cardiovascular agents > 212  Antiarrhythmic agents > 2123  Beta blockers
  Drug groups > Cardiovascular agent > DG01466  Adrenergic receptor antagonist > DG01464  beta-Adrenergic receptor antagonist (Beta blocker) > DG01461  beta1-Adrenergic receptor antagonist > DG00318  Esmolol
  Drug groups > Cardiovascular agent > DG01653  Antiarrhythmics > DG01806  Class II antiarrhythmic agent > DG00318  Esmolol
  Target-based classification of drugs > G Protein-coupled receptors > Rhodopsin family > Adrenaline > ADRB1
  New drug approvals in Japan [br08318.html] > Drugs with new active ingredients

## Comment
  Propranolol derivative
  Therapeutic category: 2123
  ATC code: C07AB09
  Chemical structure group: DG00318
  Product (DG00318): D00644<JP/US>

## Cross-references
  CAS: 81161-17-3
  PubChem: 7847710
  ChEBI: 4857
  LigandBox: D00644
  J-GLOBAL: J327.577I
